A lipid-related gene of Macaca mulatta (LIPID MAPS Proteome Database).

Together, these records describe CAV1, caveolin 1, caveolae protein, 22kDa (Macaca mulatta).